Diploptene (cpd03751) in ModelSEED biochemistry

formula C30H50, charge 0, mass 410.0; SMILES C=C(C)[C@H]1CC[C@]2(C)[C@H]3CC[C@@H]4[C@@]5(C)CCCC(C)(C)[C@@H]5CC[C@@]4(C)[C@]3(C)CC[C@@H]12; InChIKey HHXYJYBYNZMZKX-PYQRSULMSA-N

Synonyms: 22(29)-Hopene; A'-neogammacer-22(29)-ene; Hop-22(29)-ene; hop-22(29)-ene

KEGG C06310; MetaCyc HOP-2229-ENE; ChEBI 4648; BiGG dptne

Formed in:
- Supraene => Diploptene (rxn05070, EC 5.4.99.17)
Consumed in:
- S-Adenosyl-L-methionine + Diploptene + Donor-H2 <=> L-Methionine + H+ + Acceptor + LMPR04000012 (rxn43433)